Reaction: 2 H(+) (MNXM1) + 17alpha-hydroxypregnenolone (MNXM730460) + O2 (MNXM735438) + 2 NADPH (MNXM738702) = 2 NADP(+) (MNXM5) + 3beta-hydroxyandrost-5-en-17-one (MNXM731293) + acetaldehyde (MNXM75) + 2 H2O (WATER)
Mass and charge balanced.

The same reaction in each source database:
- BiGG: Acetaldehyde + 2 H2O H2O + 2 Nicotinamide adenine dinucleotide phosphate + Dehydroepiandrosterone = 2 H+ + 2 Nicotinamide adenine dinucleotide phosphate - reduced + O2 O2 + 17alpha-Hydroxypregnenolone
- ModelSEED: 2 NADPH + O2 + 2 H+ + 17alpha-Hydroxypregnenolone = 2 H2O + 2 NADP + Acetaldehyde + DHA
- VMH: O2 + 2 h + 2 Nicotinamide adenine dinucleotide phosphate - reduced + 17alpha-hydroxypregnenolone => 2 Water + 2 Nicotinamide adenine dinucleotide phosphate + Acetaldehyde + 3beta-hydroxyandrost-5-en-17-one

Names: 17Alpha-Hydroxypregnenolone Acetaldehyde-Lyase; RXN66-341.c
EC numbers: 4.1.2.30 (Transferred entry: 1.14.14.32)
Source identifiers: BiGG HMR_1958, ModelSEED rxn26972, VMH HMR_1958
MetaNetX MNXR177935
